A drug

Properties:
- Formula: C6H15N5
- Exact mass: 157.1327
- Mol weight: 157.22

Efficacy:
- Antidiabetic, Hypoglycemic

Targets:
- AMPK (PRKAA)

Pathways of the targets:
- AMPK signaling pathway (hsa04152)
- Insulin signaling pathway (hsa04910)
- Adipocytokine signaling pathway (hsa04920)

Class:
- Antidiabetic agent
- DG01685  Insulin sensitizer
- DG01684  Biguanide antidiabetic
- DG02044  Hypoglycemic agent
- DG01684  Biguanide antidiabetic

Name of this drug: Buformin (USAN/INN)
KEGG drug D00595

Classification:
- Anatomical Therapeutic Chemical (ATC) classification > A ALIMENTARY TRACT AND METABOLISM > A10 DRUGS USED IN DIABETES > A10B BLOOD GLUCOSE LOWERING DRUGS, EXCL. INSULINS > A10BA Biguanides > A10BA03 Buformin
- Drug groups > Antidiabetic agent > DG01685  Insulin sensitizer > DG01684  Biguanide antidiabetic > DG00114  Buformin
- Drug groups > Antidiabetic agent > DG02044  Hypoglycemic agent > DG01684  Biguanide antidiabetic > DG00114  Buformin
- Target-based classification of drugs > Protein kinases > Serine/threonine kinases > CAMK group > AMPK (PRKAA)

Comment:
- Biguanide
- Same as: C07674
- ATC code: A10BA03
- Chemical structure group: DG00114

Cross-references:
- CAS: 692-13-7
- PubChem: 7847661
- PDB-CCD: BFR[PDBj]
- LigandBox: D00595
- NIKKAJI: J9.453F
